Organism: Shigella flexneri
Source: UbiBrowser, known E3 ligase substrates

Substrates (2):
- IKBKG: PMID 32296023
- GBP1: PMID 31216343

E3 family: Other
E3 ubiquitin ligase: ipaH9.8
